A KEGG ortholog group

[Functional classification]
  KEGG Orthology (KO) > Brite Hierarchies > Protein families: signaling and cellular processes > Transporters
  Transporters > Other transporters > Electrochemical potential-driven transporters

This ortholog is glutathione-regulated potassium-efflux system ancillary protein KefG.
KEGG ortholog K11748
Symbol: kefG

[Genes in model organisms]
  Escherichia coli K-12 MG1655: kefG

[Cross-references]
  COG: COG2249
  TC: 2.A.37.1.2

[References]
  Miller S et al. Identification of an ancillary protein, YabF, required for activity of the KefC glutathione-gated potassium efflux system in Escherichia coli. J Bacteriol 182:6536-40 (2000) doi:10.1128/JB.182.22.6536-6540.2000
